MEIOB: pathway-derived functional interactions
Reactome functional interaction network. Organism: Homo sapiens.

MEIOB is acted on by [expression control] BRCA1.